Phenylalanine metabolism in Saccharomyces cerevisiae S288C
Subsystem of Smallbone2013 - Yeast metabolic model with modular rate law (BioModels BIOMD0000000472), a genome-scale metabolic model of Saccharomyces cerevisiae S288C. It holds 1 reaction.
The model assigns no subsystems; reactions are grouped by the KEGG pathway of their KEGG reaction, so a group may be only a fragment of its pathway.

1. phenylalanine transaminase (r_0851)
   keto-phenylpyruvate + L-glutamate <-> 2-oxoglutarate + L-phenylalanine  (cell)